Network: clustered PCDH signaling
KEGG network element N02004, Homo sapiens
Type: Reference

## Definition
cPCDH == cPCDH -> (NCKAP1+ABI2+CYFIP+HSPC300+WASF) -> ARP2/3 -> (ACTB,ACTG1)

## Steps
1. cPCDH (PCDHA1+PCDHA2+PCDHA3+PCDHA4+PCDHA5+PCDHA6+PCDHA7+PCDHA8+PCDHA9+PCDHA10+PCDHA11+PCDHA12+PCDHA13+PCDHAC1+PCDHAC2+PCDHB1+PCDHB2+PCDHB3+PCDHB4+PCDHB5+PCDHB6+PCDHB7+PCDHB8+PCDHB9+PCDHB10+PCDHB11+PCDHB12+PCDHB13+PCDHB14+PCDHB15+PCDHB16+PCDHGA1+PCDHGA2+PCDHGA3+PCDHGA4+PCDHGA5+PCDHGA6+PCDHGA7+PCDHGA8+PCDHGA9+PCDHGA10+PCDHGA11+PCDHGA12+PCDHGB1+PCDHGB2+PCDHGB3+PCDHGB4+PCDHGB5+PCDHGB6+PCDHGB7+PCDHGC3+PCDHGC4+PCDHGC5) forms a complex with cPCDH.
2. cPCDH activates (NCKAP1+ABI2+CYFIP+HSPC300+WASF) ((NCKAP1+NCKAP1L)+ABI2+(CYFIP1, CYFIP2)+BRK1+(WASF1, WASF2, WASF3)).
3. (NCKAP1+ABI2+CYFIP+HSPC300+WASF) activates ARP2/3 (ARPC1A, ARPC1B, ARPC2, ARPC3, ARPC4, ARPC5, ARPC5L, ACTR2, ACTR3, ACTR3B, ACTR3C).
4. ARP2/3 activates (ACTB,ACTG1).

## Genes
* PCDHA1; protocadherin alpha 1 (GeneID 56147)
* PCDHA2; protocadherin alpha 2 (GeneID 56146)
* PCDHA3; protocadherin alpha 3 (GeneID 56145)
* PCDHA4; protocadherin alpha 4 (GeneID 56144)
* PCDHA5; protocadherin alpha 5 (GeneID 56143)
* PCDHA6; protocadherin alpha 6 (GeneID 56142)
* PCDHA7; protocadherin alpha 7 (GeneID 56141)
* PCDHA8; protocadherin alpha 8 (GeneID 56140)
* PCDHA9; protocadherin alpha 9 (GeneID 9752)
* PCDHA10; protocadherin alpha 10 (GeneID 56139)
* PCDHA11; protocadherin alpha 11 (GeneID 56138)
* PCDHA12; protocadherin alpha 12 (GeneID 56137)
* PCDHA13; protocadherin alpha 13 (GeneID 56136)
* PCDHAC1; protocadherin alpha subfamily C, 1 (GeneID 56135)
* PCDHAC2; protocadherin alpha subfamily C, 2 (GeneID 56134)
* PCDHB1; protocadherin beta 1 (GeneID 29930)
* PCDHB2; protocadherin beta 2 (GeneID 56133)
* PCDHB3; protocadherin beta 3 (GeneID 56132)
* PCDHB4; protocadherin beta 4 (GeneID 56131)
* PCDHB5; protocadherin beta 5 (GeneID 26167)
* PCDHB6; protocadherin beta 6 (GeneID 56130)
* PCDHB7; protocadherin beta 7 (GeneID 56129)
* PCDHB8; protocadherin beta 8 (GeneID 56128)
* PCDHB9; protocadherin beta 9 (GeneID 56127)
* PCDHB10; protocadherin beta 10 (GeneID 56126)
* PCDHB11; protocadherin beta 11 (GeneID 56125)
* PCDHB12; protocadherin beta 12 (GeneID 56124)
* PCDHB13; protocadherin beta 13 (GeneID 56123)
* PCDHB14; protocadherin beta 14 (GeneID 56122)
* PCDHB15; protocadherin beta 15 (GeneID 56121)
* PCDHB16; protocadherin beta 16 (GeneID 57717)
* PCDHGA1; protocadherin gamma subfamily A, 1 (GeneID 56114)
* PCDHGA2; protocadherin gamma subfamily A, 2 (GeneID 56113)
* PCDHGA3; protocadherin gamma subfamily A, 3 (GeneID 56112)
* PCDHGA4; protocadherin gamma subfamily A, 4 (GeneID 56111)
* PCDHGA5; protocadherin gamma subfamily A, 5 (GeneID 56110)
* PCDHGA6; protocadherin gamma subfamily A, 6 (GeneID 56109)
* PCDHGA7; protocadherin gamma subfamily A, 7 (GeneID 56108)
* PCDHGA8; protocadherin gamma subfamily A, 8 (GeneID 9708)
* PCDHGA9; protocadherin gamma subfamily A, 9 (GeneID 56107)
* PCDHGA10; protocadherin gamma subfamily A, 10 (GeneID 56106)
* PCDHGA11; protocadherin gamma subfamily A, 11 (GeneID 56105)
* PCDHGA12; protocadherin gamma subfamily A, 12 (GeneID 26025)
* PCDHGB1; protocadherin gamma subfamily B, 1 (GeneID 56104)
* PCDHGB2; protocadherin gamma subfamily B, 2 (GeneID 56103)
* PCDHGB3; protocadherin gamma subfamily B, 3 (GeneID 56102)
* PCDHGB4; protocadherin gamma subfamily B, 4 (GeneID 8641)
* PCDHGB5; protocadherin gamma subfamily B, 5 (GeneID 56101)
* PCDHGB6; protocadherin gamma subfamily B, 6 (GeneID 56100)
* PCDHGB7; protocadherin gamma subfamily B, 7 (GeneID 56099)
* PCDHGC3; protocadherin gamma subfamily C, 3 (GeneID 5098)
* PCDHGC4; protocadherin gamma subfamily C, 4 (GeneID 56098)
* PCDHGC5; protocadherin gamma subfamily C, 5 (GeneID 56097)
* NCKAP1; NCK associated protein 1 (GeneID 10787)
* NCKAP1L; NCK associated protein 1 like (GeneID 3071)
* ABI2; abl interactor 2 isoform d (GeneID 10152)
* CYFIP1; cytoplasmic FMR1 interacting protein 1 (GeneID 23191)
* CYFIP2; cytoplasmic FMR1 interacting protein 2 (GeneID 26999)
* BRK1; BRICK1 subunit of SCAR/WAVE actin nucleating complex (GeneID 55845)
* WASF1; WASP family member 1 (GeneID 8936)
* WASF2; WASP family member 2 (GeneID 10163)
* WASF3; WASP family member 3 (GeneID 10810)
* ARPC1A; actin related protein 2/3 complex subunit 1A (GeneID 10552)
* ARPC1B; actin related protein 2/3 complex subunit 1B (GeneID 10095)
* ARPC2; actin related protein 2/3 complex subunit 2 (GeneID 10109)
* ARPC3; actin related protein 2/3 complex subunit 3 (GeneID 10094)
* ARPC4; actin related protein 2/3 complex subunit 4 (GeneID 10093)
* ARPC5; actin related protein 2/3 complex subunit 5 (GeneID 10092)
* ARPC5L; actin related protein 2/3 complex subunit 5 like (GeneID 81873)
* ACTR2; actin related protein 2 (GeneID 10097)
* ACTR3; actin related protein 3 (GeneID 10096)
* ACTR3B; actin related protein 3B (GeneID 57180)
* ACTR3C; actin related protein 3C (GeneID 653857)
* ACTB; actin beta (GeneID 60)
* ACTG1; actin gamma 1 (GeneID 71)

## Network maps
* Cadherin signaling (nt06549)

## Pathways
* Cadherin signaling (hsa04519)

## References
* Pancho A et al. Protocadherins at the Crossroad of Signaling Pathways. Front Mol Neurosci 13:117 (2020) doi:10.3389/fnmol.2020.00117
